# P2Y purinoceptor 2 (P2RY2, UniProt P41231)

Organism: Homo sapiens

## Function
Receptor for ATP and UTP coupled to G-proteins that activate a phosphatidylinositol-calcium second messenger system. The affinity range is UTP = ATP > ATP-gamma-S >> 2-methylthio-ATP = ADP

## Regulation
[P2Y purinoceptor 2:1-phosphatidylinositol 4,5-bisphosphate phosphodiesterase gamma-1] activates (+) PIP2(16:0/20:3(8Z,11Z,14Z))